MYO18A (myosin XVIIIA)
Signalling relations curated in SPIKE. Organism: Homo sapiens.

Member of: Myo (family)
Interacts with: GRB2 (Y2H) [PMID 20936779]; ARAF (Y2H) [PMID 20936779]; GOLPH3 (IP) [PMID 19837035]; PAK2 (IP) [PMID 19923322]; ATXN1 (IP) [PMID 16713569]; MYO18A (IP) [PMID 18854160]; MYO18A (IP) [PMID 18854160]; CDC42BPA [PMID 18854160]